A drug

Efficacy:
  Active immunization (SARS-CoV-2)

Diseases:
  Prevention of COVID-19

Targets:
  SARS-CoV-2 spike glycoprotein

Pathways of the targets:
  Viral genome structure (ko03230)
  Virion - Coronavirus (ko03262)
  Coronavirus disease - COVID-19 (ko05171)

Networks:
  SARS coronavirus 2 (SARS-CoV-2) (nt06171)

Class:
  Antiviral
  DG03172  this drug

Name of this drug: Elasomeran (JAN)
KEGG drug D12114
Also called: COVID-19 mRNA vaccine (nucleotide modified); Covid-19 vaccine; CX-024414; CX-034476; Andusomeran (JAN); Elasomeran (JAN) and imelasomeran (JAN); Elasomeran (JAN) and davesomeran (JAN); Moderna Covid-19 vaccine (TN); Spikevax (TN)

Products:
  Other

Classification:
  Anatomical Therapeutic Chemical (ATC) classification > J ANTIINFECTIVES FOR SYSTEMIC USE > J07 VACCINES > J07B VIRAL VACCINES > J07BN Covid-19 vaccines > J07BN01 Covid-19, RNA-based vaccine
  USP drug classification > Immunological Agents > Vaccines > COVID-19 > COVID-19 Vaccine (mRNA)
  Therapeutic category of drugs in Japan > 6  Agents against pathologic organisms and parasites > 63  Biological preparations > 631  Vaccines > 6313  Viral vaccines
  Drug groups > Antiviral > DG03172  COVID-19 vaccine
  New drug approvals in the USA [br08319.html] > New molecular entities and new therapeutic biological products
  New drug approvals in Europe [br08329.html] > European public assessment reports (EPAR) authorised medicine
  New drug approvals in Japan [br08318.html] > Drugs with new active ingredients
  New drug approvals in the USA, Europe and Japan [br08328.html] > Approval dates by FDA, EMA and PMDA

Comment:
  Therapeutic category: 6313
  ATC code: J07BN01
  Product: D12114<JP/US>

Cross-references:
  PubChem: 497620527
